Regulated entity: PRKCB
Type: protein
Organism: Homo sapiens
Identifier: P05771
Protein name: Protein kinase C beta type

Curated causal relations that act on it:
- 1,2-diacyl-sn-glycerol (small molecule) up-regulates the activity of PRKCB by binding.
  Evidence (PMID 14967450; Homo sapiens; PKCs (PRKCA, PRKCB and PRKCG) are activated by calcium and diacylglycerol (DAG) in the presence of phosphatidylserine.): The molecular requirements for diacylglycerol (dag) and calcium (ca2+) to promote pkc membrane translocation, the hallmark of pkc activation, have been clarified.
- DVL1P1 (Putative segment polarity protein dishevelled homolog DVL1P1) up-regulates PRKCB by binding.
  Evidence (PMID 23151663; Homo sapiens): Taken together, these results suggest that site-specific dvl2 phosphorylation is required for dvl2 association with pkc_. This interaction is likely to be one of the mechanisms essential for wnt3a-dependent neurite outgrowth.
- TRPV1 (Transient receptor potential cation channel subfamily V member 1) up-regulates the activity of PRKCB by binding.
  Evidence (PMID 24920628; Homo sapiens, HEK-293 cell): In the present study, we report that the sensitivity of TRPV1 channels is determined by PKCβII. TRPV1 binds directly to PKCβII and subsequently activates PKCβII. Activated PKCβII then enhances the responsiveness of TRPV1 to thermal and chemical stimuli through a phosphorylation-dependent mechanism.
- BLVRA (Biliverdin reductase A) up-regulates PRKCB by phosphorylation at Thr500 (WDGVTTKtFCGTPDY).
  Evidence (PMID 17227757; Homo sapiens): Human biliverdin reductase, a previously unknown activator of protein kinase c ?II the phosphorylation of thr500 was confirmed by immunoblotting of hbvr.pkc betaii immunocomplex.
- PDPK1 (3-phosphoinositide-dependent protein kinase 1) up-regulates PRKCB by phosphorylation at Thr500 (WDGVTTKtFCGTPDY).
  Evidence (PMID 15209375; Homo sapiens): One of the most studied events controlled by ptdins(3,4,5)p3, comprises the activation of a of agc family protein kinases, including isoforms of protein kinase b (pkb)/akt, p70 ribosomal s6 kinase (s6k), serum and glucocorticoid-induced protein kinase (sgk) and protein kinase c (pkc), which play crucial roles in regulating physiological processes relevant to metabolism, growth, proliferation and survival. Here, we review recent biochemical, genetic and structural studies on the 3-phosphoinositide-dependent protein kinase-1 (pdk1), which phosphorylates and activates the agc kinase members regulated by pi 3-kinase. We also discuss whether inhibitors of pdk1 might have chemotherapeutic potential in the treatment of cancers in which the pdk1-regulated agc kinases are constitutively activated.
  Evidence (PMID 17115692; Homo sapiens): The catalytic or kinase domain requires phosphorylation at three sites for full activation (24, 25): ? Phosphorylation of threonine 500 (thr-500) in the activation loop by the upstream kinase pdk-1 is a prerequisite for the maturation of the enzyme (26), which subsequently leads to autophosphorylation at threonine 641 (thr-641) in the turn motif and serine 660 (ser-660) in the hydrophobic motif
- PRKCB (Protein kinase C beta type) up-regulates the activity of PRKCB by phosphorylation at Ser661 (QNEFAGFsYTNPEFV).
  Evidence (PMID 17115692; Homo sapiens): The catalytic or kinase domain requires phosphorylation at three sites for full activation (24, 25): ? Phosphorylation of threonine 500 (thr-500) in the activation loop by the upstream kinase pdk-1 is a prerequisite for the maturation of the enzyme (26), which subsequently leads to autophosphorylation at threonine 641 (thr-641) in the turn motif and serine 660 (ser-660) in the hydrophobic motif
  Evidence (PMID 10828076; Homo sapiens; The effect has been demonstrated using P05771-2): We found in preliminary studies that autophosphorylation at ser660 was enhanced in response to angiotensin ii and phorbol esters However, it was apparent that the return of the mutant GFP-S660A from the membrane to the cytoplasm was impaired, suggesting a specific role for this autophosphorylation site in the regulation of reverse translocation.
- PRKCB (Protein kinase C beta type) up-regulates PRKCB by phosphorylation at Thr642 (TRQPVELtPTDKLFI).
  Evidence (PMID 17115692; Homo sapiens): The catalytic or kinase domain requires phosphorylation at three sites for full activation (24, 25): ? Phosphorylation of threonine 500 (thr-500) in the activation loop by the upstream kinase pdk-1 is a prerequisite for the maturation of the enzyme (26), which subsequently leads to autophosphorylation at threonine 641 (thr-641) in the turn motif and serine 660 (ser-660) in the hydrophobic motif
- 3-(1-methyl-3-indolyl)-4-[1-[1-(2-pyridinylmethyl)-4-piperidinyl]-3-indolyl]pyrrole-2,5-dione (chemical) down-regulates PRKCB by chemical inhibition.
  Evidence (Other; Homo sapiens; Selleck)
- bisindolylmaleimide i (chemical) down-regulates PRKCB by chemical inhibition.
  Evidence (Other; Homo sapiens; CellSignaling)
- PHLPP1 (PH domain leucine-rich repeat-containing protein phosphatase 1) destabilizes PRKCB by dephosphorylation at Ser661 (QNEFAGFsYTNPEFV).
  Evidence (PMID 18162466; Homo sapiens): These data reveal that PHLPP controls the cellular levels of PKC by specifically dephosphorylating the hydrophobic motif, thus destabilizing the enzyme and promoting its degradation. n contrast, results from siRNA depletion and overexpression experiments indicate that the hydrophobic motif site (Ser660) is regulated by PHLPP isoforms,
- PHLPP1 (PH domain leucine-rich repeat-containing protein phosphatase 1) down-regulates the quantity of PRKCB by dephosphorylation at Ser661 (QNEFAGFsYTNPEFV).
  Evidence (PMID 18162466; Homo sapiens, kidney cell line): Here we show that the two PHLPP isoforms, PHLPP1 and PHLPP2, also dephosphorylate the hydrophobic motif on PKC betaII, an event that shunts PKC to the detergent-insoluble fraction, effectively terminating its life cycle
- PHLPP2 (PH domain leucine-rich repeat-containing protein phosphatase 2) down-regulates the quantity of PRKCB by dephosphorylation at Ser661 (QNEFAGFsYTNPEFV).
  Evidence (PMID 18162466; Homo sapiens, kidney cell line): Here we show that the two PHLPP isoforms, PHLPP1 and PHLPP2, also dephosphorylate the hydrophobic motif on PKC betaII, an event that shunts PKC to the detergent-insoluble fraction, effectively terminating its life cycle
- PHLPP2 (PH domain leucine-rich repeat-containing protein phosphatase 2) destabilizes PRKCB by dephosphorylation at Ser661 (QNEFAGFsYTNPEFV).
  Evidence (PMID 18162466; Homo sapiens): These data reveal that PHLPP controls the cellular levels of PKC by specifically dephosphorylating the hydrophobic motif, thus destabilizing the enzyme and promoting its degradation. n contrast, results from siRNA depletion and overexpression experiments indicate that the hydrophobic motif site (Ser660) is regulated by PHLPP isoforms,
- PPP2CA (Serine/threonine-protein phosphatase 2A catalytic subunit alpha isoform) down-regulates the activity of PRKCB by dephosphorylation at Thr500 (WDGVTTKtFCGTPDY).
  Evidence (PMID 8749392; Rattus norvegicus): Specifically, the threonine at position 500 (T500) on the activation loop, and T641 and S660 on the carboxyl terminus of protein kinase C beta II are phosphorylated in vivo. T500 and S660 are selectively dephosphorylated in vitro by protein phosphatase 2A to yield an enzyme that is still capable of lipid-dependent activation, whereas all three residues are dephosphorylated by protein phosphatase 1 to yield an inactive enzyme.
- PPP2CB (Serine/threonine-protein phosphatase 2A catalytic subunit beta isoform) down-regulates the activity of PRKCB by dephosphorylation at Thr500 (WDGVTTKtFCGTPDY).
  Evidence (PMID 8749392; Rattus norvegicus): Specifically, the threonine at position 500 (T500) on the activation loop, and T641 and S660 on the carboxyl terminus of protein kinase C beta II are phosphorylated in vivo. T500 and S660 are selectively dephosphorylated in vitro by protein phosphatase 2A to yield an enzyme that is still capable of lipid-dependent activation, whereas all three residues are dephosphorylated by protein phosphatase 1 to yield an inactive enzyme.
- LUBAC (complex: RNF31, RBCK1) destabilizes PRKCB by polyubiquitination.
  Evidence (PMID 17069764; Homo sapiens, U2-OS cell): In this report, we demonstrated that LUBAC, a ubiquitin ligase complex, is an E3 of activated cPKCs. LUBAC preferentially bound PMA-activated PKCa and PKCbII and their constitutively active mutants (Fig. 2). degradation of PMA-activated PKCa was delayed in HOIL-1L/-MEF (Fig. 3F). These results indicate that LUBAC is the ubiquitin ligase that induces ubiquitination and degradation of activated cPKCs.
- TRIM41 (E3 ubiquitin-protein ligase TRIM41) destabilizes PRKCB by polyubiquitination.
  Evidence (PMID 17893151; Homo sapiens, HeLa cell): RINCK induces the ubiquitination of PKC both in vitro and in cells. Overexpression of RINCK reduces the levels of PKC in cells, whereas genetic knockdown of endogenous RINCK increases the levels of PKC. The RINCK-mediated ubiquitination is likely to be polyubiquitination, because the ubiquitinated PKCβII was detected as a high molecular weight smear.
- PRKCB (Protein kinase C beta type) acts, with unknown effect, on PRKCB by phosphorylation at Ser16 (PPSEGEEsTVRFARK), Thr17 (PSEGEEStVRFARKG).
  Evidence (PMID 2377895; in vitro): Thus four peptides containing six major sites of intrapeptide autophosphorylation of protein kinase C have been identified.   Phosphoamino acid analyses indicated that only the NH2-terminal peptide contained phosphoserine. The modified residue was determined to be Ser16